# References for The BhlA Holin (BhlA Holin) Family (TC 1.E.27)

Anthony, T., G.S. Chellappa, T. Rajesh, and P. Gunasekaran. (2010). Functional analysis of a putative holin-like peptide-coding gene in the genome of Bacillus licheniformis AnBa9. Arch. Microbiol. 192: 51-56.
Aunpad, R. and W. Panbangred. (2012). Evidence for two putative holin-like peptides encoding genes of Bacillus pumilus strain WAPB4. Curr. Microbiol. 64: 343-348.
BrĂ¼ser, T. and D. Mehner-Breitfeld. (2022). Occurrence and potential mechanism of holin-mediated non-lytic protein translocation in bacteria. Microb Cell 9: 159-173.